Text mining of the figure suggests these Homo sapiens genes: ERBB3, ERBB4, TRAP1, ERBB2, HSP90B1, SLC6A7, HSP90AB1, EGFR

Caption: Hypothesis model of ErbB family degradation pathways in response to proteasome inhibitor bortezomib. The unfolding proteins are commonly degraded via the ubiquitin-proteasome pathway. However, the reversible inhibitor of the 26S proteasome, bortezomib, blocked the activity of proteasome, leading to HSP90 inhibition through chaperone stress response. The unfolding proteins remain ubiquitinated and were degraded through the lysosome instead of the proteasome.
Paper: Proteasome Inhibitors Suppress ErbB Family Expression through HSP90-Mediated Lysosomal Degradation. Thanh Kieu Huynh, et al. Int J Mol Sci. 2019 Oct;20(19):4812. PMC6801459, Figure 8
Pathway figure: Hypothesis model of ErbB family degradation pathways in response to proteasome inhibitor bortezomib
